Adh4, alcohol dehydrogenase 4 (class II), pi polypeptide (Rattus norvegicus)

Lipid-related gene in the LIPID MAPS Proteome Database (LMP012621). Gene ID 29646. UniProt A1L128.

Synonyms: ADH-1; Ac1002;
Alternate names: alcohol dehydrogenase 4; ADH2; alcohol dehydrogenase II; alcohol dehydrogenase class II; class II alcohol dehydrogenase, pi subunit;
Map Location: 2q44
Cofactor: Note=Zinc. ;
KEGG pathways: Chemical carcinogenesis; Drug metabolism - cytochrome P450; Fatty acid degradation; Glycolysis / Gluconeogenesis; Metabolic pathways; Metabolism of xenobiotics by cytochrome P450; Retinol metabolism; Tyrosine metabolism
Reactome pathways: Biological oxidations; Ethanol oxidation; Metabolism; Phase 1 - Functionalization of compounds
GO function: NAD binding (IEA); alcohol dehydrogenase activity, zinc-dependent (IEA); alditol:NADP+ 1-oxidoreductase activity (IEA); all-trans retinal binding (IEA); benzaldehyde dehydrogenase activity (IEA); ethanol binding (IEA); retinol binding (IEA); retinol dehydrogenase activity (IEA); zinc ion binding (IEA); NADPH:quinone reductase activity (IEA)
GO process: alcohol catabolic process (IEA); cellular aldehyde metabolic process (IEA); ethanol oxidation (IEA); quinone metabolic process (IEA); retinol metabolic process (IEA)
Domains: Alcohol dehydrogenase GroES-like; Alcohol dehydrogenase family, zinc-type, class-II subfamily; Alcohol dehydrogenase superfamily, zinc-type; Alcohol dehydrogenase, C-terminal; Alcohol dehydrogenase, zinc-type, conserved site; GroES (chaperonin 10)-like; NAD(P)-binding domain